Feist2006_methanogenesis_OptiH2-CO2 (BioModels MODEL5662398146): Reactions with no subsystem (part 1 of 4)
Organism: Methanosarcina barkeri
602 reactions.

- 2-Propanol + NADP+ <-> Acetone + H+ + NADPH in the cytosol. alcohol dehydrogenase 2-propanol NADP (EC 1.1.1.80), no gene assigned.
- L-Isoleucine -> in the extracellular. L-Isoleucine exchange, no gene assigned.
- unknown degradation product of cbl1 for adocbl-HBI synthesis -> in the extracellular. unknown degradation product of cbl1 for adocbl-HBI synthesis exchange, no gene assigned.
- Guanine + H+ + H2O -> Ammonium + Xanthine in the cytosol. guanine deaminase (EC 3.5.4.3), no gene assigned.
- 5-Phospho-alpha-D-ribose 1-diphosphate + Xanthine -> Diphosphate + Xanthosine 5 -phosphate in the cytosol. xanthine phosphoribosyltransferase (EC 2.4.2.22, 2.4.2.8), no gene assigned.
- ATP + Ammonium + Xanthosine 5 -phosphate -> AMP + GMP + 2 H+ + Diphosphate in the cytosol. GMP synthase (EC 6.3.5.2), no gene assigned.
- ATP + GMP <-> ADP + GDP in the cytosol. guanylate kinase GMP:ATP (EC 2.7.4.8), no gene assigned.
- ATP + L-Glutamine + H2O + Xanthosine 5 -phosphate -> AMP + L-Glutamate + GMP + 2 H+ + Diphosphate in the cytosol. GMP synthase (EC 6.3.5.2), no gene assigned.
- ATP + L-Glutamate + tRNA Glu -> AMP + L-Glutamyl-tRNA Glu + Diphosphate in the cytosol. Glutamyl-tRNA synthetase (EC 6.1.1, 6.1.1.17, 6.1.1.24), no gene assigned.
- L-Glutamyl-tRNA Glu + H+ + NADPH -> L-Glutamate 1-semialdehyde + NADP+ + tRNA Glu in the cytosol. glutamyl-tRNA reductase (EC 1.2.1.70), no gene assigned.
- L-Glutamate 1-semialdehyde -> 5-Amino-4-oxopentanoate in the cytosol. glutamate-1-semialdehyde aminotransferase, no gene assigned.
- 2 5-Amino-4-oxopentanoate -> H+ + 2 H2O + Porphobilinogen in the cytosol. porphobilinogen synthase (EC 4.2.1.24), no gene assigned.
- H2O + 4 Porphobilinogen -> Hydroxymethylbilane + 4 Ammonium in the cytosol. hydroxymethylbilane synthase (EC 2.5.1.61, 4.3.1.8), no gene assigned.
- Hydroxymethylbilane -> H2O + Uroporphyrinogen III in the cytosol. uroporphyrinogen-III synthase (EC 4.2.1.75), no gene assigned.
- 2 S-Adenosyl-L-methionine + Uroporphyrinogen III -> 2 S-Adenosyl-L-homocysteine + dihydrosirohydrochlorin + H+ in the cytosol. uroporphyrinogen methyltransferase (EC 2.1.1.107), no gene assigned.
- S-Adenosyl-L-homocysteine + H2O <-> Adenosine + L-Homocysteine in the cytosol. _adenosylhomocysteinase, no gene assigned.
- Adenosine + ATP -> ADP + AMP + H+ in the cytosol. adenosine kinase (EC 2.7.1.20, 2.7.1.74), no gene assigned.
- 5-Methyltetrahydrofolate + L-Homocysteine -> H+ + L-Methionine + 5 6 7 8-Tetrahydrofolate in the cytosol. methionine synthase (EC 2.1.1.13), no gene assigned.
- ATP + H2O + L-Methionine -> S-Adenosyl-L-methionine + Phosphate + Diphosphate in the cytosol. methionine adenosyltransferase (EC 2.5.1.6), no gene assigned.
- 8-Amino-7-oxononanoate + S-Adenosyl-L-methionine <-> S-Adenosyl-4-methylthio-2-oxobutanoate + 7 8-Diaminononanoate in the cytosol. adenosylmethionine-8-amino-7-oxononanoate transaminase (EC 2.6.1.62), no gene assigned.
- ATP + CO2 + 7 8-Diaminononanoate <-> ADP + Dethiobiotin + 3 H+ + Phosphate in the cytosol. dethiobiotin synthase, no gene assigned.
- Dethiobiotin + 2 Sulfur <-> Biotin + Hydrogen sulfide in the cytosol. biotin synthase (EC 2.8.1.6), no gene assigned.
- ATP + Biotin + H+ -> Biotinyl-5 -AMP + Diphosphate in the cytosol. biotin- acetyl-CoA-carboxylase ligase (EC 6.2.1.11, 6.3.4.10, 6.3.4.11), no gene assigned.
- O-Acetyl-L-serine + Hydrogen sulfide <-> Acetate + L-Cysteine + H+ in the cytosol. cysteine synthase reversible, no gene assigned.
- Acetate + ATP <-> Acetyl phosphate + ADP in the cytosol. acetate kinase (EC 2.7.2.1, 2.7.2.15), no gene assigned.
- Acetyl phosphate + H2O -> Acetate + H+ + Phosphate in the cytosol. acylphosphatase 2 (EC 3.6.1.7), no gene assigned.
- Acetyl-CoA + Phosphate <-> Acetyl phosphate + CoA in the cytosol. _phosphotransacetylase (EC 2.3.1.8), no gene assigned.
- 2-sulfoacetaldehyde + L-Cysteine -> 2- sulfomethyl thiazolidine-4-carboxylic acid + H2O in the cytosol. sulfomethyl thiazolidine synthase, no gene assigned.
- 2- sulfomethyl thiazolidine-4-carboxylic acid + H+ + NADH -> NAD+ + sulfoethylcysteine in the cytosol. sulfoethylcysteine synthase, no gene assigned.
- H2O + sulfoethylcysteine -> coenzyme m + Ammonium + Pyruvate in the cytosol. coenzyme M synthase, no gene assigned.
- coenzyme m + monomethylamine -> methylcoenzyme m + Ammonium in the cytosol. Monomethylamine methyltransferase (EC 2.1.1.247, 2.1.1.248), no gene assigned.
- coenzyme b + methylcoenzyme m -> methane + heterodisulfide in the cytosol. Methyl-coenzyme M reductase, no gene assigned.
- coenzyme m + Dimethyl sulfide -> Methanethiol + methylcoenzyme m in the cytosol. Methylthiol: coenzyme M methyltransferase, no gene assigned.
- coenzyme m + dimethylamine -> methylcoenzyme m + monomethylamine in the cytosol. Dimethylamine methyltransferase (EC 2.1.1.247, 2.1.1.249), no gene assigned.
- coenzyme m + trimethylamine -> dimethylamine + methylcoenzyme m in the cytosol. Trimethylamine methyltransferase (EC 2.1.1.247, 2.1.1.250), no gene assigned.
- coenzyme m + Methanol -> H2O + methylcoenzyme m in the cytosol. Methanol: coenzyme M methyltransferase (EC 2.1.1.246, 2.1.1.90), no gene assigned.
- 0.002698 2-O- 3 -hydroxy phytanyl-3-O-phytanyl-sn-glycero-l-phosphoethanolamine + 0.01012 2-O- 3 -hydroxy phytanyl-3-O-phytanyl-sn-glycerol-1-phospho-3 -sn-glycerol + 0.01349 2-O- 3 -hydroxyl phytanyl-3-O-phytanyl-sn-glycero-1-phospho-myo-inositol + 0.01147 2-O- 3 -hydroxy phytanyl-3-O-phytanyl-sn-glycero-l-phosphoserine + 5e-05 Acetyl-CoA + 0.00474 Adenosylcobalamin-HBI + 0.5621 L-Alanine + 0.001 AMP + 0.3237 L-Arginine + 0.2638 L-Asparagine + 0.2638 L-Aspartate + 70.1846 ATP + 6e-06 CoA + 0.0005 coenzyme b + 0.02056 coenzyme m + 0.1379 CTP + 0.1002 L-Cysteine + 0.03312 dATP + 0.02153 dCTP + 0.02153 dGTP + 0.000674 2 3-O-phytanyl-sn-glycero-1-phosphoethanolamine + 0.000674 2 3-di-O-phytanyl-sn-glycerol-1-phospho-3 -sn-glycerol + 0.002698 2 3-O-phytanyl-sn-glycero-1-phospho-myo-inositol + 0.001349 2 3-O-phytanyl-sn-glycero-1-phosphoserine + 0.03312 dTTP + 5e-06 coenzyme F390 adenosine + 5e-06 coenzyme F390 guanosine + 4.3e-05 coenzyme ferredoxin 420-2 oxidized + 2.6e-05 coenzyme ferredoxin 420-3 + 0.000374 coenzyme ferredoxin 420-4 + 0.000299 coenzyme ferredoxin 420-5 + 1.1e-05 coenzyme ferredoxin 420-6 + 1e-06 coenzyme ferredoxin 420-7 + 0.002 coenzyme F430 + 0.01619 glucosaminyl archaetidyl-myo-inositol + 0.288 L-Glutamine + 0.288 L-Glutamate + 0.6704 Glycine + 0.01543 glycogen + 0.2222 GTP + 70 H2O + 0.02362 tetrahydrosarcinapterin + 0.1037 L-Histidine + 0.0047 sym-Homospermidine + 0.3179 L-Isoleucine + 0.493 L-Leucine + 0.3755 L-Lysine + 0.1682 L-Methionine + 0.00215 NAD+ + 5e-05 NADH + 0.00013 NADP+ + 0.0004 NADPH + 0.2027 L-Phenylalanine + 0.2419 L-Proline + 0.0262 Putrescine + 0.2361 L-Serine + 3e-06 Succinyl-CoA + 6.1e-05 5 6 7 8-Tetrahydrofolate + 0.2776 L-Threonine + 0.0622 L-Tryptophan + 0.1509 L-Tyrosine + 0.1489 UTP + 0.4631 L-Valine -> 69.998 ADP + 69.9976 H+ + 70 Phosphate + 0.799 Diphosphate in the cytosol. Mb Biomass function 70 GAM, no gene assigned.
- L-Malate + NAD+ <-> CO2 + NADH + Pyruvate in the cytosol. malic enzyme (EC 1.1.1.38, 1.1.1.39), no gene assigned.
- L-Lactate + NAD+ <-> H+ + NADH + Pyruvate in the cytosol. L-lactate dehydrogenase (EC 1.1.1.27), no gene assigned.
- ATP + Phosphate + Pyruvate -> AMP + H+ + Phosphoenolpyruvate + Diphosphate in the cytosol. Pyruvate phosphate dikinase. (EC 2.7.9.1), no gene assigned.
- D-Glycerate 2-phosphate <-> H2O + Phosphoenolpyruvate in the cytosol. _enolase (EC 4.2.1.11), no gene assigned.
- Phosphoenolpyruvate + Shikimate 5-phosphate <-> 5-O- 1-Carboxyvinyl -3-phosphoshikimate + Phosphate in the cytosol. 3-phosphoshikimate 1-carboxyvinyltransferase (EC 2.5.1.19), no gene assigned.
- 5-O- 1-Carboxyvinyl -3-phosphoshikimate -> chorismate + Phosphate in the cytosol. chorismate synthase (EC 4.2.3.5), no gene assigned.
- chorismate -> Prephenate in the cytosol. chorismate mutase (EC 5.4.99.5), no gene assigned.
- H+ + Prephenate -> CO2 + H2O + Phenylpyruvate in the cytosol. prephenate dehydratase (EC 4.2.1.51, 4.2.1.91), no gene assigned.
- 2-Oxoglutarate + L-Phenylalanine <-> L-Glutamate + Phenylpyruvate in the cytosol. phenylalanine transaminase (EC 2.6.1.1, 2.6.1.5, 2.6.1.57), no gene assigned.
- 5-Oxoproline + ATP + 2 H2O <-> ADP + L-Glutamate + H+ + Phosphate in the cytosol. 5-Oxoproline amidohydrolase ATP-hydrolysing (EC 3.5.2.9), no gene assigned.
- 2-Oxoglutarate + L-Aspartate <-> L-Glutamate + Oxaloacetate in the cytosol. aspartate transaminase (EC 2.6.1.1), no gene assigned.
- ATP + L-Glutamate -> ADP + L-Glutamate 5-phosphate in the cytosol. glutamate 5-kinase (EC 2.7.2.11), no gene assigned.
- L-Glutamate 5-phosphate + H+ + NADH -> L-Glutamate 5-semialdehyde + NAD+ + Phosphate in the cytosol. glutamate-5-semialdehyde dehydrogenase (EC 1.2.1.41), no gene assigned.
- L-Glutamate 5-semialdehyde <-> 1-Pyrroline-5-carboxylate + H+ + H2O in the cytosol. L-glutamate 5-semialdehyde dehydratase reversible, no gene assigned.
- 1-Pyrroline-5-carboxylate + 2 H+ + NADH -> NAD+ + L-Proline in the cytosol. pyrroline-5-carboxylate reductase (EC 1.5.1.2, 1.5.99.8), no gene assigned.
- ATP + L-Proline + tRNA Pro -> AMP + Diphosphate + L-Prolyl-tRNA Pro in the cytosol. Prolyl-tRNA synthetase (EC 6.1.1.15), no gene assigned.
- ATP + L-Glutamate + tRNA Gln -> AMP + L-Glutamyl-tRNA Gln + Diphosphate in the cytosol. Glutamyl-tRNA synthetase Gln, no gene assigned.
- ATP + L-Glutamine + L-Glutamyl-tRNA Gln + H2O -> ADP + L-Glutaminyl-tRNA Gln + L-Glutamate + H+ + Phosphate in the cytosol. glutamyl-tRNA Gln amidotransferase (EC 6.3.5.7), no gene assigned.
- 2-Oxoglutarate + L-Isoleucine <-> S -3-Methyl-2-oxopentanoate + L-Glutamate in the cytosol. isoleucine transaminase (EC 2.6.1.42), no gene assigned.
- coenzyme ferredoxin 420-0 + L-Glutamate + GTP -> coenzyme ferredoxin 420-1 + GDP + H+ + Phosphate in the cytosol. gamma-F420-0:gamma-L-glutamate ligase (EC 6.3.2.31), no gene assigned.
- coenzyme ferredoxin 420-1 + L-Glutamate + GTP -> coenzyme ferredoxin 420-2 oxidized + GDP + H+ + Phosphate in the cytosol. gamma-F420-1:gamma-L-glutamate ligase (EC 6.3.2.34), no gene assigned.
- coenzyme ferredoxin 420-2 oxidized + D-Glucose 6-phosphate -> 6-phospho-D-glucono-1 5-lactone + coenzyme ferredoxin 420-2 reduced in the cytosol. glucose 6-phosphate dehydrogenase F420-Dependent, no gene assigned.
- 7 8-dihydropterin-6-ylmethyl-4- B-D-ribofuranosyl aminobenzene 5 -phosphate + coenzyme ferredoxin 420-2 reduced -> 7 8-dihydropterin-6-ylmethyl-1- 4-aminophenyl -1-deoxy-D-ribitol 5 -phosphate + coenzyme ferredoxin 420-2 oxidized in the cytosol. tetrahydromethanopterin synthesis reaction 9, no gene assigned.
- 7 8-dihydropterin-6-ylmethyl-1- 4-aminophenyl -1-deoxy-D-ribitol 5 -phosphate + H2O -> 7 8-dihydropterin-6-ylmethyl-1- 4-aminophenyl -1-deoxy-D-ribitol + Phosphate in the cytosol. tetrahydromethanopterin synthesis reaction 10, no gene assigned.
- 7 8-dihydropterin-6-ylmethyl-1- 4-aminophenyl -1-deoxy-D-ribitol + 5-Phospho-alpha-D-ribose 1-diphosphate -> 7 8-dihydropterin-6-ylmethyl-1- 4-aminophenyl -1-deoxy-5- 1-A-D-ribofuranosyl 5 -phosphate -D-ribitol + Diphosphate in the cytosol. tetrahydromethanopterin synthesis reaction 11, no gene assigned.
- ATP + 7 8-dihydropterin-6-ylmethyl-1- 4-aminophenyl -1-deoxy-5- 1-A-D-ribofuranosyl 5 -phosphate -D-ribitol -> ADP + 7 8-dihydropterin-6-ylmethyl-1- 4-aminophenyl -1-deoxy-5- 1-A-D-ribofuranosyl 5 -diphosphate -D-ribitol in the cytosol. tetrahydromethanopterin synthesis reaction 12, no gene assigned.
- ATP + 7 8-dihydropterin-6-ylmethyl-1- 4-aminophenyl -1-deoxy-5- 1-A-D-ribofuranosyl 5 -diphosphate -D-ribitol -> ADP + 7 8-dihydropterin-6-ylmethyl-1- 4-aminophenyl -1-deoxy-5- 1-A-D-ribofuranosyl 5 -triphosphate -D-ribitol in the cytosol. tetrahydromethanopterin synthesis reaction 13, no gene assigned.
- S -2-Hydroxyglutarate + 7 8-dihydropterin-6-ylmethyl-1- 4-aminophenyl -1-deoxy-5- 1-A-D-ribofuranosyl 5 -triphosphate -D-ribitol -> didemethylated 7 8-dihydromethanopterin + Diphosphate in the cytosol. tetrahydromethanopterin synthesis reaction 14, no gene assigned.
- S-Adenosyl-L-methionine + didemethylated 7 8-dihydromethanopterin -> S-Adenosyl-L-homocysteine + H+ + monomethylated 7 8-dihydromethanoterin in the cytosol. tetrahydromethanopterin synthesis reaction 15, no gene assigned.
- S-Adenosyl-L-methionine + monomethylated 7 8-dihydromethanoterin -> S-Adenosyl-L-homocysteine + H+ + 7 8-dihydromethanopterin in the cytosol. tetrahydromethanopterin synthesis reaction 16, no gene assigned.
- coenzyme ferredoxin 420-2 reduced + 7 8-dihydromethanopterin -> coenzyme ferredoxin 420-2 oxidized + 5 6 7 8-tetrahydromethanopterin in the cytosol. dihydromethanoterin reductase, no gene assigned.
- coenzyme ferredoxin 420-2 oxidized + L-Glutamate + GTP -> coenzyme ferredoxin 420-3 + GDP + H+ + Phosphate in the cytosol. gamma-F420-2:gamma-L-glutamate ligase, no gene assigned.
- coenzyme ferredoxin 420-3 + L-Glutamate + GTP -> coenzyme ferredoxin 420-4 + GDP + H+ + Phosphate in the cytosol. gamma-F420-3:gamma-L-glutamate ligase, no gene assigned.
- coenzyme ferredoxin 420-4 + L-Glutamate + GTP -> coenzyme ferredoxin 420-5 + GDP + H+ + Phosphate in the cytosol. gamma-F420-4:gamma-L-glutamate ligase, no gene assigned.
- coenzyme ferredoxin 420-5 + L-Glutamate + GTP -> coenzyme ferredoxin 420-6 + GDP + H+ + Phosphate in the cytosol. gamma-F420-5:gamma-L-glutamate ligase, no gene assigned.
- coenzyme ferredoxin 420-6 + L-Glutamate + GTP -> coenzyme ferredoxin 420-7 + GDP + H+ + Phosphate in the cytosol. gamma-F420-6:gamma-L-glutamate ligase, no gene assigned.
- coenzyme ferredoxin 420-2 reduced + methenyl-tetrahydrosarcinapterin <-> coenzyme ferredoxin 420-2 oxidized + H+ + N5 N10-methylene-5 6 7 8-tetrahydromethanopterin in the cytosol. coenzyme F420-dependent N 5 N 10 -methenyltetrahydrosarcinapterin dehydrogenase, no gene assigned.
- coenzyme ferredoxin 420-2 reduced + N5 N10-methylene-5 6 7 8-tetrahydromethanopterin <-> coenzyme ferredoxin 420-2 oxidized + N5-methyl-tetrahydrosarcinapterin in the cytosol. coenzyme F420-dependent N 5 N 10 -methenyltetrahydrosarcinapterin reductase, no gene assigned.
- ATP + coenzyme ferredoxin 420-2 oxidized -> coenzyme F390 adenosine + Diphosphate in the cytosol. coenzyme F390 synthetase ATP (EC 2.7.7.), no gene assigned.
- coenzyme F390 adenosine + H2O -> AMP + coenzyme ferredoxin 420-2 oxidized + H+ in the cytosol. coenzyme F390 hydrolase ATP, no gene assigned.
- coenzyme ferredoxin 420-2 oxidized + H+ + NADPH <-> coenzyme ferredoxin 420-2 reduced + NADP+ in the cytosol. F420 dependent NADP reductase, no gene assigned.
- 2-Oxoglutarate + coenzyme ferredoxin 420-2 reduced + L-Glutamine -> coenzyme ferredoxin 420-2 oxidized + 2 L-Glutamate in the cytosol. glutamate synthase F420, no gene assigned.
- coenzyme ferredoxin 420-2 oxidized + GTP -> coenzyme F390 guanosine + Diphosphate in the cytosol. coenzyme F390 synthetase GTP (EC 2.7.7.), no gene assigned.
- coenzyme F390 guanosine + H2O -> coenzyme ferredoxin 420-2 oxidized + GMP + H+ in the cytosol. coenzyme F390 hydrolase GTP, no gene assigned.
- S -Dihydroorotate + coenzyme ferredoxin 420-2 oxidized <-> coenzyme ferredoxin 420-2 reduced + Orotate in the cytosol. dihydroorotic acid dehydrogenase f420, no gene assigned.
- 2 coenzyme ferredoxin 420-2 reduced + O2 <-> 2 coenzyme ferredoxin 420-2 oxidized + 2 H2O in the cytosol. F420H2 oxidase, no gene assigned.
- coenzyme ferredoxin 420-2 oxidized + H2 -> coenzyme ferredoxin 420-2 reduced in the cytosol. F420-Reducing Hydrogenase, no gene assigned.
- coenzyme ferredoxin 420-2 oxidized + H+ + Isopentenyl diphosphate + NADH -> Dimethylallyl diphosphate + coenzyme ferredoxin 420-2 reduced + NAD+ in the cytosol. isopentenyl diphosphate isomerase type3, no gene assigned.
- Dimethylallyl diphosphate + Isopentenyl diphosphate -> Geranyl diphosphate + Diphosphate in the cytosol. _dimethylallyltranstransferase (EC 2.5.1.1), no gene assigned.
- Geranyl diphosphate + Isopentenyl diphosphate -> Farnesyl diphosphate + Diphosphate in the cytosol. _geranyltranstransferase (EC 2.5.1.10), no gene assigned.
- Farnesyl diphosphate + Isopentenyl diphosphate -> Geranylgeranyl diphosphate + Diphosphate in the cytosol. _farnesyltranstransferase (EC 2.5.1.29), no gene assigned.
- Geranylgeranyl diphosphate + S -3-O-geranylgeranylglyceryl phosphate -> digeranylgeranylglyceryl phosphate + Diphosphate in the cytosol. digeranylgeranylglyceryl phosphate synthase, no gene assigned.
- CTP + digeranylgeranylglyceryl phosphate + H+ -> CDP-2 3-digeranylgeranyl-sn-glycerol + Diphosphate in the cytosol. CDP-2 3-di-O-geranylgeranyl-sn-glycerol synthase, no gene assigned.
- CDP-2 3-digeranylgeranyl-sn-glycerol + L-Serine -> CMP + 2 3-di-O-geranylgeranyl-sn-glyceroserine + H+ in the cytosol. CDP-2 3-di-O-geranylgeranyl-sn-glyceroserine O-archaetidyltransferase, no gene assigned.
- 2 3-di-O-geranylgeranyl-sn-glyceroserine + 8 H+ + 8 NADPH -> 2 3-O-phytanyl-sn-glycero-1-phosphoserine + 8 NADP+ in the cytosol. archaetidylserine hydrogenase, no gene assigned.
- 2 3-O-phytanyl-sn-glycero-1-phosphoserine + H+ -> CO2 + 2 3-O-phytanyl-sn-glycero-1-phosphoethanolamine in the cytosol. archaetidylserine decarboxylase, no gene assigned.
- CDP-2 3-digeranylgeranyl-sn-glycerol + Glycerol 1-phosphate -> CMP + 2 3-di-O-geranyl-sn-glycerol-1-phospho-3 -sn-glycerol phosphate + H+ in the cytosol. CDP-alcohol phosphatidyltransferase glycerol 1-phosphate, no gene assigned.
- 2 3-di-O-geranyl-sn-glycerol-1-phospho-3 -sn-glycerol phosphate + H2O -> 2 3-di-O-geranyl-sn-glycerol-1-phospho-3 -sn-glycerol + Phosphate in the cytosol. digeranyl-sn-glycerol-1-phospho-3 -sn-glycerol phosphatase, no gene assigned.
- 2 3-di-O-geranyl-sn-glycerol-1-phospho-3 -sn-glycerol + 8 H+ + 8 NADPH -> 2 3-di-O-phytanyl-sn-glycerol-1-phospho-3 -sn-glycerol + 8 NADP+ in the cytosol. archaetidylglycerol hydrogenase, no gene assigned.
- CDP-2 3-digeranylgeranyl-sn-glycerol + myo-Inositol -> CMP + 2 3-di-O-geranyl-sn-glycero-1-phospho-myo-inositol + H+ in the cytosol. CDP-digeranyl-sn-glycero-myo-inositol 3-phosphatidyltransferase, no gene assigned.
- 2 3-di-O-geranyl-sn-glycero-1-phospho-myo-inositol + 8 H+ + 8 NADPH -> 2 3-O-phytanyl-sn-glycero-1-phospho-myo-inositol + 8 NADP+ in the cytosol. archaetidylinositol hydrogenase, no gene assigned.
- 2 3-O-phytanyl-sn-glycero-1-phospho-myo-inositol + UDP-N-acetyl-D-glucosamine -> N-Acetyl-D-glucosaminyl archaetidylinositol + H+ + UDP in the cytosol. archaeatidylinositol N-acetylglucosaminyltransferase, no gene assigned.
- N-Acetyl-D-glucosaminyl archaetidylinositol + H2O -> Acetate + glucosaminyl archaetidyl-myo-inositol in the cytosol. N-acetylglucosaminylarchaeatidylinositol deacetylase, no gene assigned.
- Geranylgeranyl diphosphate + Glycerol 1-phosphate -> S -3-O-geranylgeranylglyceryl phosphate + Diphosphate in the cytosol. geranylgeranylglyceryl phosphate synthase, no gene assigned.
- 3-hydroxy-geranylgeranyl diphosphate + S -3-O-geranylgeranylglyceryl phosphate -> 2-O- 3 -hydroxy geranyl-3-O-geranyl-sn-glycerol + Diphosphate in the cytosol. 2-O- 3 -hydroxy geranyl-3-O-geranyl-sn-glycerol synthase, no gene assigned.
- 2-O- 3 -hydroxy geranyl-3-O-geranyl-sn-glycerol + CTP + H+ -> CDP-2-O- 3 -hydroxy geranyl-3-O-geranyl-sn-glycerol + Diphosphate in the cytosol. CDP-2-O- 3 -hydroxy geranyl-3-O-geranyl-sn-glycerol synthase, no gene assigned.
- CDP-2-O- 3 -hydroxy geranyl-3-O-geranyl-sn-glycerol + myo-Inositol -> 2-O- 3 hydroxy geranyl-3-O-geranyl-sn-glycero-1-phospho-myo-inositol + CMP + H+ in the cytosol. CDP-digeranyl-sn-glycero-myo-inositol 3-phosphatidyltransferase 3 hydroxy, no gene assigned.
- 2-O- 3 hydroxy geranyl-3-O-geranyl-sn-glycero-1-phospho-myo-inositol + 7 H+ + 7 NADPH -> 2-O- 3 -hydroxyl phytanyl-3-O-phytanyl-sn-glycero-1-phospho-myo-inositol + 7 NADP+ in the cytosol. hydroxyarchaetidylinositol hydrogenase, no gene assigned.
- CDP-2-O- 3 -hydroxy geranyl-3-O-geranyl-sn-glycerol + L-Serine -> 2-O- 3 -hydroxy geranyl-3-O-geranyl-sn-glyceroserine + CMP + H+ in the cytosol. CDP-2-O- 3 -hydroxy geranyl-3-O-geranyl-sn-glyceroserine O-archaetidyltransferase, no gene assigned.
- 2-O- 3 -hydroxy geranyl-3-O-geranyl-sn-glyceroserine + 7 H+ + 7 NADPH -> 2-O- 3 -hydroxy phytanyl-3-O-phytanyl-sn-glycero-l-phosphoserine + 7 NADP+ in the cytosol. hydroxyarchaetidylserine hydrogenase, no gene assigned.
- 2-O- 3 -hydroxy phytanyl-3-O-phytanyl-sn-glycero-l-phosphoserine + H+ -> 2-O- 3 -hydroxy phytanyl-3-O-phytanyl-sn-glycero-l-phosphoethanolamine + CO2 in the cytosol. hydroxyarchaetidylserine decarboxylase, no gene assigned.
- CDP-2-O- 3 -hydroxy geranyl-3-O-geranyl-sn-glycerol + Glycerol 1-phosphate -> 2-O- 3 -hydroxy geranyl-3-O-geranyl-sn-glycerol-1-phospho-3 -sn-glycerol phosphate + CMP + H+ in the cytosol. CDP-alcohol phosphatidyltransferase glycerol 1-phosphate hydroxy, no gene assigned.
- 2-O- 3 -hydroxy geranyl-3-O-geranyl-sn-glycerol-1-phospho-3 -sn-glycerol phosphate + H2O -> 2-O- 3 -hydroxy geranyl-3-O-geranyl-sn-glycerol-1-phospho-3 -sn-glycerol + Phosphate in the cytosol. digeranyl-sn-glycerol-1-phospho-3 -sn-glycerol phosphatase hydroxy, no gene assigned.
- 2-O- 3 -hydroxy geranyl-3-O-geranyl-sn-glycerol-1-phospho-3 -sn-glycerol + 7 H+ + 7 NADPH -> 2-O- 3 -hydroxy phytanyl-3-O-phytanyl-sn-glycerol-1-phospho-3 -sn-glycerol + 7 NADP+ in the cytosol. hydroxyarchaetidylglycerol hydrogenase, no gene assigned.
- coenzyme ferredoxin 420-2 oxidized + H+ + Isopentenyl diphosphate + NADPH -> Dimethylallyl diphosphate + coenzyme ferredoxin 420-2 reduced + NADP+ in the cytosol. isopentenyl diphosphate isomerase type3, no gene assigned.
- Orotidine 5 -phosphate + Diphosphate <-> Orotate + 5-Phospho-alpha-D-ribose 1-diphosphate in the cytosol. orotate phosphoribosyltransferase (EC 2.4.2.10), no gene assigned.
- 2 H+ + 5-Phospho-alpha-D-ribose 1-diphosphate + Quinolinate -> CO2 + Nicotinate D-ribonucleotide + Diphosphate in the cytosol. nicotinate-nucleotide diphosphorylase carboxylating (EC 2.4.2.19), no gene assigned.
- ATP + H+ + Nicotinate D-ribonucleotide -> Deamino-NAD+ + Diphosphate in the cytosol. nicotinate-nucleotide adenylyltransferase, no gene assigned.
- ATP + Deamino-NAD+ + Ammonium -> AMP + H+ + NAD+ + Diphosphate in the cytosol. NAD synthase nh3 (EC 6.3.1.5, 6.3.5.1), no gene assigned.
- ATP + Deamino-NAD+ + L-Glutamine + H2O -> AMP + L-Glutamate + H+ + NAD+ + Diphosphate in the cytosol. NAD synthase glutamine-hydrolysing (EC 6.3.5.1), no gene assigned.
- Acetyl-CoA + L-Glutamate -> N-Acetyl-L-glutamate + CoA + H+ in the cytosol. N-acetylglutamate synthase (EC 2.3.1.1), no gene assigned.
- N-Acetyl-L-glutamate + ATP -> N-Acetyl-L-glutamyl 5-phosphate + ADP in the cytosol. acetylglutamate kinase (EC 2.7.2.8), no gene assigned.
- N-Acetyl-L-glutamate 5-semialdehyde + NADP+ + Phosphate <-> N-Acetyl-L-glutamyl 5-phosphate + H+ + NADPH in the cytosol. N-acetyl-g-glutamyl-phosphate reductase (EC 1.2.1.38), no gene assigned.
- N2-Acetyl-L-ornithine + L-Glutamate <-> N-Acetyl-L-glutamate + Ornithine in the cytosol. ornithine transacetylase (EC 2.3.1.35), no gene assigned.